Sf3b6 (MGI:MGI:1913305)
GO-CAM causal activity model. Organism: Mus musculus.

Annotated activities:
- Sf3b6 acts causally upstream of or within mRNA splicing, via spliceosome [mutant phenotype: PMID 23211737]
- Sf3b6 acts causally upstream of or within blastocyst formation [mutant phenotype: PMID 23211737]
Other statements:
- Sf3b6 (located in nucleus) [direct assay: PMID 23211737]